MNXR115690: alkylacetylglycerophosphatase

Reaction: 1-O-alkyl-2-acetyl-sn-glycerol (MNXM730084) + phosphate (MNXM9) = a 1-alkyl-2-acetyl-sn-glycero 3-phosphate (MNXM733111) + H2O (WATER)
Not balanced or not checked.
Compounds:
- 1-O-alkyl-2-acetyl-sn-glycerol (MNXM730084; metacycM:1-O-ALKYL-2-ACETYL-SN-GLYCEROL), C6H11O4*, charge 0, SMILES [*]COC[C@H](CO)OC(C)=O
- phosphate (MNXM9; chebi:43474), HO4P, charge -2, SMILES [H]OP(=O)([O-])[O-]
- a 1-alkyl-2-acetyl-sn-glycero 3-phosphate (MNXM733111; metacycM:1-Alkyl-2-acetyl-sn-glycero-3-phosphates), C6H10O7P*, charge -2, SMILES [*]COC[C@H](COP(=O)([O-])[O-])OC(C)=O
- H2O (WATER; mnx:WATER), H2O, charge 0, SMILES [H]O[H]
EC numbers: 3.1.3.59 (alkylacetylglycerophosphatase)

The same reaction in each source database:
- MetaCyc ALKYLACETYLGLYCEROPHOSPHATASE-RXN: a 1-alkyl-2-acetyl-sn-glycero 3-phosphate + H2O => 1-O-alkyl-2-acetyl-sn-glycerol + phosphate
